Type: protein
Organism: Homo sapiens

Curated causal relations that act on it:
1. histamine (small molecule) up-regulates the activity of [this protein] by chemical activation.
  Evidence (PMID 31160049; Homo sapiens, HEK-293A cell; Ligand-GPCR dataset): Here we systematically quantified ligand-induced interactions between 148 GPCRs and all 11 unique G alpha subunit C-termini. For each receptor, we probed chimeric G alpha subunit activation via a transforming growth factor-alpha (TGF alpha) shedding response in HEK293 cells lacking endogenous Gq/11- and G12/13- signaling.   We defined positive coupling if any member of the subfamily scored LogRAi ≥ -1 and negative coupling if all of the members scored LogRAi < -1 (Figure 3A-B). ROC analysis gives AUC = 0.78 (Figure S4A) when considering high-confidence known coupling data and suggested a threshold of LogRAi ≥ -1.0 for defining true couplings.   The score associated to this interaction has a LogRAi ≥ -1.0.

Regulated entity: HRH2
Identifier: P25021
Protein name: Histamine H2 receptor